pevonedistat
Mus musculus, Comparative Toxicogenomics Database, MeSH C539933

Pevonedistat results in increased abundance of protein:
- Cdt1, Ctnnb1, Jun, Pmaip1, Wee1 (PMID 22110742)

Pevonedistat results in decreased metabolism of protein:
- Cul1 (PMID 22110742)

Pevonedistat results in increased phosphorylation of protein:
- Nfkbia (PMID 22110742)

Pevonedistat results in decreased activity of protein:
- Uba3 (PMID 22110742)

Interactions in context:
- pevonedistat inhibits the reaction [Cisplatin results in increased cleavage of CASP3 protein] (PMID 34476871)
- pevonedistat inhibits the reaction [Cisplatin results in increased expression of CASP3 mRNA] (PMID 34476871)
- pevonedistat results in increased cleavage of and results in increased activity of CASP3 protein (PMID 22110742)
- Tretinoin promotes the reaction [pevonedistat results in increased cleavage of and results in increased activity of CASP3 protein] (PMID 22110742)
- pevonedistat inhibits the reaction [Cisplatin results in decreased expression of CTNNB1 mRNA] (PMID 34476871)
- pevonedistat inhibits the reaction [Cisplatin results in increased expression of IL1B protein] (PMID 34476871)
- pevonedistat inhibits the reaction [Cisplatin results in increased expression of IL6 protein] (PMID 34476871)
- Tretinoin promotes the reaction [pevonedistat results in increased abundance of JUN protein] (PMID 22110742)
- pevonedistat inhibits the reaction [Cisplatin results in decreased expression of NFE2L2 mRNA] (PMID 34476871)
- pevonedistat results in increased cleavage of and results in increased activity of PARP1 protein (PMID 22110742)
- Tretinoin promotes the reaction [pevonedistat results in increased cleavage of and results in increased activity of PARP1 protein] (PMID 22110742)
- Tretinoin promotes the reaction [pevonedistat results in increased abundance of PMAIP1 protein] (PMID 22110742)
- pevonedistat inhibits the reaction [Cisplatin results in increased expression of TNF protein] (PMID 34476871)
- pevonedistat inhibits the reaction [Cisplatin results in decreased expression of TNFAIP3 mRNA] (PMID 34476871)

Effects on cell and tissue processes:
- pevonedistat inhibits the reaction [[Cisplatin affects creatinine metabolic process] which results in increased abundance of Creatinine], in Serum (PMID 34476871)
- pevonedistat inhibits the reaction [[Cisplatin affects urea metabolic process] which results in increased abundance of Urea], in Serum (PMID 34476871)
